# References for The PseudoPeptidic Cage-Anion Carrier (PPC-ClC) Family (TC 2.B.106)

Tapia, L., Y. Pérez, M. Bolte, J. Casas, J. Solà, R. Quesada, and I. Alfonso. (2019). pH-Dependent Chloride Transport by Pseudopeptidic Cages for the Selective Killing of Cancer Cells in Acidic Microenvironments. Angew Chem Int Ed Engl 58: 12465-12468.